Ethenzamide (JP18/INN)
KEGG drug D01466

[Properties]
- Formula: C9H11NO2
- Exact mass: 165.0790
- Mol weight: 165.19

[Efficacy]
- Analgesic, Antipyretic

[Interactions]
- Drug interaction

[Class]
- Anti-inflammatory
- DG01504  Nonsteroidal anti-inflammatory drug (NSAID)
- DG01909  Anti-inflammatory drug, salicylic acid derivatives

[Classification]
- Anatomical Therapeutic Chemical (ATC) classification > N NERVOUS SYSTEM > N02 ANALGESICS > N02B OTHER ANALGESICS AND ANTIPYRETICS > N02BA Salicylic acid and derivatives > N02BA07 Ethenzamide
- Therapeutic category of drugs in Japan > 1  Agents affecting nervous system and sensory organs > 11  Agents affecting central nervous system > 114  Antipyretics and analgesics, anti-inflammatory agents > 1143  Salicylates
- Classification of Japanese OTC drugs > Agents for nervous and sensory systems > 01 Cold remedy (oral use)
- Classification of Japanese OTC drugs > Agents for nervous and sensory systems > 03 Antipyretic analgesic agents
- Risk category of Japanese OTC drugs > Designated second-class OTC drugs > Inorganic and organic chemicals > Ethenzamide
- Risk category of Japanese OTC drugs > Second-class OTC drugs > Inorganic and organic chemicals > Ethenzamide
- Drug groups > Anti-inflammatory > DG01504  Nonsteroidal anti-inflammatory drug (NSAID) > DG01909  Anti-inflammatory drug, salicylic acid derivatives
- Drug classes > Anti-inflammatory > DG01504  Nonsteroidal anti-inflammatory drug (NSAID)
- Drugs listed in the Japanese Pharmacopoeia > Chemicals

[Comment]
- Salicylic acid derivative
- Therapeutic category: 1143
- ATC code: N02BA07
- Product: D01466<JP>

[Cross-references]
- CAS: 938-73-8
- PubChem: 7848529
- LigandBox: D01466
- NIKKAJI: J3.352I
